Relations of Homo sapiens MIR4317 in Comparative Toxicogenomics Database, through Pathway Commons

MIR4317 is affected by decabromodiphenyl ether [PMID 34166751].